Reaction: a proteinogenic amino acid + N-terminal L-alpha-amino-acid residue = a PepB aminopeptidase substrate + H2O
Not balanced or not checked.
Compounds:
- a proteinogenic amino acid (MNXM1075; metacycM:Amino-Acids-20), C2H4NO2*, charge 0, SMILES [*][C@H]([NH3+])C(=O)[O-]
- N-terminal L-alpha-amino-acid residue (MNXM729029; chebi:78597), C2H4NO*2, charge 1, SMILES [*]C(=O)[C@H]([*])[NH3+]
- a PepB aminopeptidase substrate (MNXM1089801; metacycM:PepB-Aminopeptidase-Substrates), C4H6N2O2*3, charge 1, SMILES [*]C(=O)[C@H]([*])NC(=O)[C@H]([*])[NH3+]
- H2O (WATER; mnx:WATER), H2O, charge 0, SMILES [H]O[H]

The same reaction in each source database:
- MetaCyc: a PepB aminopeptidase substrate + H2O => a proteinogenic amino acid + a peptide

Names: PepB aminopeptidase
EC numbers: 3.4.11.23 (PepB aminopeptidase)
Source identifiers: MetaCyc RXN0-5204
MetaNetX MNXR151105
